N(8)-citryl-spermidine + spermidine + ATP = N(8),N'(8)-citryl-bis(spermidine) + AMP + diphosphate + H(+)
Rhea reaction RHEA:63812

Participants:
- N(8)-citryl-spermidine [N-citryl-spermidine zwitterion]: CHEBI:149586; formula C13H25N3O6, charge 0; SMILES [NH3+]CCC[NH2+]CCCCNC(=O)CC(O)(CC(=O)[O-])C(=O)[O-]
- spermidine [spermidine(3+)]: CHEBI:57834; formula C7H22N3, charge 3; SMILES [NH3+]CCCC[NH2+]CCC[NH3+]
- ATP [ATP(4−)]: CHEBI:30616; formula C10H12N5O13P3, charge -4; SMILES Nc1ncnc2c1ncn2[C@@H]1O[C@H](COP(=O)([O-])OP(=O)([O-])OP(=O)([O-])[O-])[C@@H](O)[C@H]1O
- N(8),N'(8)-citryl-bis(spermidine) [N8,N'8-citryl-bis(spermidine) (+3)]: CHEBI:149592; formula C20H45N6O5, charge 3; SMILES [NH3+]CCC[NH2+]CCCCNC(=O)CC(O)(CC(=O)NCCCC[NH2+]CCC[NH3+])C(=O)[O-]
- AMP [adenosine 5'-monophosphate(2−)]: CHEBI:456215; formula C10H12N5O7P, charge -2; SMILES Nc1ncnc2c1ncn2[C@@H]1O[C@H](COP(=O)([O-])[O-])[C@@H](O)[C@H]1O
- diphosphate [diphosphate(3−)]: CHEBI:33019; formula HO7P2, charge -3; SMILES O=P([O-])([O-])OP(=O)([O-])O
- H(+) [hydron]: CHEBI:15378; formula H, charge 1; SMILES [H+]
Reaction SMILES (left to right): [NH3+]CCC[NH2+]CCCCNC(=O)CC(O)(CC(=O)[O-])C(=O)[O-].[NH3+]CCCC[NH2+]CCC[NH3+].NC1=NC=NC2=C1N=CN2[C@@H]1O[C@H](COP(=O)([O-])OP(=O)([O-])OP(=O)([O-])[O-])[C@@H](O)[C@H]1O>>[NH3+]CCC[NH2+]CCCCNC(=O)CC(O)(CC(=O)NCCCC[NH2+]CCC[NH3+])C(=O)[O-].NC1=NC=NC2=C1N=CN2[C@@H]1O[C@H](COP(=O)([O-])[O-])[C@@H](O)[C@H]1O.O=P([O-])([O-])OP(=O)([O-])O.[H+]
Status: approved, chemically balanced.
Cross-references: MetaCyc RXN-10681; KEGG R12598

Enzymes curated in Swiss-Prot (1 proteins, 1 organisms):
- Bacillus anthracis: asbB, Citryl-spermidine/3,4-dihydroxybenzoyl-citryl-spermidine:spermidine ligase (Q81RQ8; experimental; PMID:18758617, PMID:22408253)

Literature: PMID:17579415, PMID:22408253, PMID:18758617
